Ascorbate and aldarate metabolism (pathway)

ModelSEED model template for human. Each reaction is followed by the functional roles that bring it into a model.

NAD + 2 L-Ascorbate <=> NADH + 3 H+ + 2 Ascorbate radical (rxn00071; conditional)
O2 + 2 L-Ascorbate + 2 H+ <=> 2 H2O + 2 Dehydroascorbate (rxn00028; conditional)
  requires: L-ascorbate oxidase (EC 1.10.3.3)
2 GSH + Dehydroascorbate <=> L-Ascorbate + H+ + Oxidized glutathione (rxn00821; conditional)
  requires: glutathione dehydrogenase (ascorbate) (EC 1.8.5.1)
H2O2 + L-Ascorbate + H+ <=> 2 H2O + Dehydroascorbate (rxn00444; conditional)
  requires: L-ascorbate peroxidase (EC 1.11.1.11)
H2O + Dehydroascorbate <=> H+ + 2,3-Dioxo-L-gulonate (rxn03275; conditional)
GDP-mannose <=> GDP-L-galactose (rxn00643; conditional)
Phosphate + GDP-L-galactose <=> GDP + H+ + L-Galactose 1-phosphate (rxn07493; conditional)
H2O + L-Galactose 1-phosphate <=> Phosphate + L-Galactose (rxn07489; conditional)
NAD + L-Galactose <=> NADH + H+ + L-Galactono-1,4-lactone (rxn07490; conditional)
  requires: D-threo-aldose 1-dehydrogenase (EC 1.1.1.122)
2 Cytochrome c3+ + L-Galactono-1,4-lactone <=> L-Ascorbate + H+ + 2 Cytochrome c2+ (rxn00443; conditional)
H2O + O2 + L-Ascorbate <=> 2 H+ + Oxalate + Threonate (rxn00448; conditional)
  requires: ascorbate 2,3-dioxygenase (EC 1.13.11.13)
NAD + Threonate <=> NADH + H+ + 3-Dehydro-L-threonate (rxn02651; conditional)
  requires: L-threonate 3-dehydrogenase (EC 1.1.1.129)
O2 + L-Inositol => H2O + H+ + Glucuronate (rxn00880; conditional)
  requires: Inositol oxygenase (EC 1.13.99.1)
NAD + L-Arabinose <=> NADH + H+ + L-Arabinono-1,4-lactone (rxn01289; conditional)
  requires: L-arabinose 1-dehydrogenase (EC 1.1.1.46)
H2O + L-Arabinono-1,4-lactone => H+ + L-Arabinonate (rxn01830; conditional)
  requires: L-arabinolactonase (EC 3.1.1.15)
L-Arabinonate => H2O + 2-Dehydro-3-deoxy-D-pentonate (rxn01828; conditional)
  requires: L-arabonate dehydratase (EC 4.2.1.25) OR L-arabinonate dehydratase (EC 4.2.1.25)
2-dehydro-3-deoxy-L-arabinonate <=> Pyruvate + Glycolaldehyde (rxn01307; conditional)
Pyruvate + Tartronate semialdehyde <=> 2-Dehydro-3-deoxy-D-glucarate (rxn02346; conditional)
  requires: 2-dehydro-3-deoxyglucarate aldolase (EC 4.1.2.20)
2-dehydro-3-deoxy-L-arabinonate => H2O + 2,5-Dioxopentanoate (rxn01633; conditional)
  requires: L-2-keto-3-deoxyarabonate dehydratase (EC 4.2.1.43)
H2O + L-Gulonolactone <=> H+ + Gulonate (rxn02100; conditional)
NADP + L-Gulonolactone <=> NADPH + H+ + Glucurone (rxn02278; conditional)
  requires: glucuronolactone reductase (EC 1.1.1.20)
H2O + Glucurone <=> H+ + Glucuronate (rxn01081; conditional)
O2 + L-Gulonolactone => H2O2 + L-xylo-Hexulonolactone (rxn02279; conditional)
  requires: L-gulono-1,4-lactone oxidase (EC 1.1.3.8) OR L-gulonolactone oxidase (EC 1.1.3.8)
L-Ascorbate + H+ <=> L-xylo-Hexulonolactone (rxn00449; conditional)
  requires: L-gulono-1,4-lactone oxidase (EC 1.1.3.8) OR L-gulonolactone oxidase (EC 1.1.3.8)
3 H+ + 2 Ascorbate radical <=> L-Ascorbate + Dehydroascorbate (rxn02280; conditional)
  requires: L-ascorbate peroxidase (EC 1.11.1.11)
L-Ascorbate + Protein N-pros-phosphohistidine <=> Protein histidine + L-Ascorbate 6-phosphate (rxn07486; conditional)
H2O + L-Ascorbate 6-phosphate => 3-keto-L-gulonate-6-phosphate (rxn07492; conditional)
  requires: Probable L-ascorbate-6-phosphate lactonase UlaG (EC 3.1.1.-) (L-ascorbate utilization protein G)
D-Mucic acid => H2O + 5-Dehydro-4-deoxy-D-glucarate (rxn03887; conditional)
  requires: D-galactarate dehydratase (EC 4.2.1.42)
H+ + 5-Dehydro-4-deoxy-D-glucarate => H2O + CO2 + 2,5-Dioxopentanoate (rxn01634; conditional)
  requires: 5-dehydro-4-deoxyglucarate dehydratase (EC 4.2.1.41)
GDP-mannose <=> GDP-L-gulose (rxn07487; conditional)
GDP-L-gulose <=> GDP-L-galactose (rxn07488; conditional)
H2O + UDPglucuronate <=> UDP + H+ + Glucuronate (rxn14144; conditional)
O2 + L-Inositol => H2O + H+ + beta-D-Glucuronic acid (rxn15151; gapfilling)
NAD + beta-L-Arabinose <=> NADH + H+ + L-Arabinono-1,4-lactone (rxn15236; gapfilling)
NAD + alpha-L-Arabinose <=> NADH + H+ + L-Arabinono-1,4-lactone (rxn15237; gapfilling)
H2O + UDPglucuronate => UDP + H+ + beta-D-Glucuronic acid (rxn15770; gapfilling)
O2 + L-Galactono-1,4-lactone <=> H2O2 + L-Ascorbate + H+ (rxn00445; conditional)
L-Ascorbate + H+ + 2 Cytochrome c3+ <=> 2 Cytochrome c2+ + Dehydroascorbate (rxn07494; conditional)
D-Glucarate => H2O + 5-Dehydro-4-deoxy-D-glucarate (rxn01989; conditional)
  requires: Glucarate dehydratase (EC 4.2.1.40)
5-Dehydro-4-deoxy-D-glucarate <=> Pyruvate + Tartronate semialdehyde (rxn01990; conditional)
  requires: 2-dehydro-3-deoxyglucarate aldolase (EC 4.1.2.20)
2 H2O + NAD + Glucurone => NADH + 3 H+ + D-Glucarate (rxn02122; conditional)
  requires: D-Glucuronolactone:NAD+ oxidoreductase (EC 1.2.1.3)
D-Glucarate => H2O + 2-Dehydro-3-deoxy-D-glucarate (rxn07845; conditional)
  requires: Glucarate dehydratase (EC 4.2.1.40)
H2O + L-Galactono-1,4-lactone <=> H+ + L-Galactonate (rxn07495; gapfilling)
H2O + Glucurone => H+ + beta-D-Glucuronic acid (rxn15214; gapfilling)
2 H2O + NAD + Glucurone => NADH + 3 H+ + Glucarate (rxn32113; gapfilling)
Glucarate => H2O + 5-Dehydro-4-deoxy-D-glucarate (rxn32232; gapfilling)